Quaternary Ammonium Compounds
Homo sapiens, Comparative Toxicogenomics Database, MeSH D000644

Interactions in context:
- ACHE protein results in increased hydrolysis of Quaternary Ammonium Compounds (PMID 20493829)
